Pathway figure: Proposed signalling involved in ALP attenuates DCM and cardiac dysfunction via activating Nrf2 pathway
Paper: Allopurinol reduces oxidative stress and activates Nrf2/p62 to attenuate diabetic cardiomyopathy in rats. Jierong Luo, et al. J Cell Mol Med. 2020 Jan;24(2):1760-1773. PMC6991641, F5
Candidate Homo sapiens genes, from OCR of the figure and alias matching: KEAP1, HMOX1

Caption: Schematic of proposed signalling involved in ALP attenuates DCM and cardiac dysfunction via activating Nrf2 pathway. Hyperglycaemia‐induced oxidative stress destructs Nrf2 signalling by inhibiting its nuclear translocation, which concomitantly with activated autophagy and subsequently reduced HO‐1 and p62 expression, resulting in cardiomyocytes apoptosis and cardiac hypertrophy. ALP activates Nrf2 by increasing its nuclear translocation following with target on ARE elements (including p62 and HO‐1) and concomitantly normalizes autophagy, which in turns reduces myocardial oxidative stress, attenuates cardiac hypertrophy and apoptosis and eventually improves cardiac function
